Protein: FBXO3 (F-box protein 3)
Organism: Homo sapiens
Source: PhosphoSitePlus regulatory sites
Protein type: UBIQUITIN LIGASE; Ubiquitin conjugating system; Ubiquitin ligase
UniProt: Q9UK99

Modified sites with a known effect (1):
- T82 phosphorylation: WKSLFIDtYSDVGRY | function: protein degradation; protein stabilization | process: carcinogenesis, induced; cell motility, induced | note: induces protein stabilization of FBXO3 and protein degradation of ?Np63a | PMID 33626035; 38134227
